MNXR203409: reaction in the MetaNetX namespace

Reaction: an N-acyl-(4R)-4-hydroxysphinganine + ATP = ADP + N-acyl-4-hydroxysphinganine-1-phosphate
Not balanced or not checked.
Compounds:
- an N-acyl-(4R)-4-hydroxysphinganine (MNXM1107874; chebi:31998), C19H38NO4*, charge 0, SMILES [*]C(=O)N[C@@H](CO)[C@H](O)[C@H](O)CCCCCCCCCCCCCC
- ATP (MNXM3; chebi:30616), C10H12N5O13P3, charge -4, SMILES NC1=NC=NC2=C1N=CN2[C@@H]1O[C@H](COP(=O)([O-])OP(=O)([O-])OP(=O)([O-])[O-])[C@@H](O)[C@H]1O
- ADP (MNXM40333; chebi:456216), C10H12N5O10P2, charge -3, SMILES NC1=NC=NC2=C1N=CN2[C@@H]1O[C@H](COP(=O)([O-])OP(=O)([O-])[O-])[C@@H](O)[C@H]1O
- N-acyl-4-hydroxysphinganine-1-phosphate (MNXM587444; chebi:133525), C19H37NO7P*, charge -2, SMILES [*]C(=O)N[C@@H](COP(=O)([O-])[O-])[C@H](O)[C@H](O)CCCCCCCCCCCCCC

The same reaction in each source database:
- Rhea 81703: an N-acyl-(4R)-4-hydroxysphinganine + ATP = N-acyl-4-hydroxysphinganine-1-phosphate + ADP + H(+)
